Ro 03-7410
Homo sapiens, Comparative Toxicogenomics Database, MeSH C039685

Interactions in context:
- CYP2D6 protein results in increased chemical synthesis of Ro 03-7410 (PMID 12401345)
- [CYP2D6 protein results in increased metabolism of bufuralol] which results in increased chemical synthesis of Ro 03-7410 (PMID 25084468)
